One subsystem of iECED1_1282, a genome-scale metabolic model of Escherichia coli ED1a: 41 reactions and 39 genes.

1. Acetylornithine deacetylase, EC 3.5.1.16, 3.5.1.14
   N2-Acetyl-L-ornithine + H2O => Acetate + Ornithine  (cytosol)
   Genes: argE [ECED1_4662]

2. Ornithine Decarboxylase, EC 4.1.1.17
   H+ + Ornithine => CO2 + Putrescine  (cytosol)
   Genes: speC [ECED1_3428]

3. Putrescine Transaminase, EC 2.6.1.29, 2.6.1.82
   2-Oxoglutarate + Putrescine => 4-Aminobutanal + L-Glutamate  (cytosol)
   Genes: ygjG [ECED1_3741]

4. Aminobutyraldehyde dehydrogenase, EC 1.2.1.19, 1.2.1.3, 1.2.1.-
   4-Aminobutanal + H2O + NAD+ => 4-Aminobutanoate + 2 H+ + NADH  (cytosol)
   Genes: ydcW [ECED1_1598]

5. 4-aminobutyrate transaminase, EC 2.6.1.19
   4-Aminobutanoate + 2-Oxoglutarate => L-Glutamate + Succinic semialdehyde  (cytosol)
   Genes: gabT [ECED1_3115]

6. N-acetylglutamate synthase, EC 2.3.1.1
   Acetyl-CoA + L-Glutamate => N-Acetyl-L-glutamate + CoA + H+  (cytosol)
   Genes: argA [ECED1_3274]

7. Acetylglutamate kinase, EC 2.7.2.8
   N-Acetyl-L-glutamate + ATP => N-Acetyl-L-glutamyl 5-phosphate + ADP  (cytosol)
   Genes: argB [ECED1_4664]

8. N-acetyl-g-glutamyl-phosphate reductase, EC 1.2.1.38
   N-Acetyl-L-glutamate 5-semialdehyde + NADP+ + Phosphate <=> N-Acetyl-L-glutamyl 5-phosphate + H+ + NADPH  (cytosol)
   Genes: argC [ECED1_4663]

9. Acetylornithine transaminase, EC 2.6.1.11
   N2-Acetyl-L-ornithine + 2-Oxoglutarate <=> N-Acetyl-L-glutamate 5-semialdehyde + L-Glutamate  (cytosol)
   Genes: astC [ECED1_1950] or argD [ECED1_4023]

10. N-acetylornithine deacetylase
   N-Acetyl-L-glutamate 5-semialdehyde + H2O => Acetate + L-Glutamate 5-semialdehyde  (cytosol)
   Genes: argE [ECED1_4662]

11. L-glutamate 5-semialdehyde dehydratase (spontaneous)
   L-Glutamate 5-semialdehyde => 1-Pyrroline-5-carboxylate + H2O + H+  (cytosol)
   Genes: none (spontaneous)

12. 1-pyrroline-5-carboxylate dehydrogenase, EC 1.5.1.12, 1.2.1.88
   1-Pyrroline-5-carboxylate + 2 H2O + NAD+ => L-Glutamate + H+ + NADH  (cytosol)
   Genes: putA [ECED1_1170]

13. Glutamate 5-kinase, EC 2.7.2.11
   ATP + L-Glutamate => ADP + L-Glutamate 5-phosphate  (cytosol)
   Genes: proB [ECED1_0276]

14. Glutamate-5-semialdehyde dehydrogenase, EC 1.2.1.41
   L-Glutamate 5-phosphate + H+ + NADPH => L-Glutamate 5-semialdehyde + NADP+ + Phosphate  (cytosol)
   Genes: proA [ECED1_0277]

15. 2-keto-4-methylthiobutyrate transamination, EC 2.6.1.57, 2.6.1.5
   2-keto-4-methylthiobutyrate + L-Glutamate => 2-Oxoglutarate + L-Methionine  (cytosol)
   Genes: tyrB [ECED1_4768]

16. Succinylornithine transaminase, EC 2.6.1.81
   2-Oxoglutarate + N2-Succinyl-L-ornithine => L-Glutamate + N2-Succinyl-L-glutamate 5-semialdehyde  (cytosol)
   Genes: astC [ECED1_1950]

17. Succinylglutamic semialdehyde dehydrogenase, EC 1.2.1.71
   H2O + NAD+ + N2-Succinyl-L-glutamate 5-semialdehyde => 2 H+ + NADH + N2-Succinyl-L-glutamate  (cytosol)
   Genes: astD [ECED1_1948]

18. Succinylglutamate desuccinylase, EC 3.5.1.96
   H2O + N2-Succinyl-L-glutamate => L-Glutamate + Succinate  (cytosol)
   Genes: astE [ECED1_1946]

19. Pyrroline-5-carboxylate reductase, EC 1.5.1.2
   1-Pyrroline-5-carboxylate + 2 H+ + NADPH => NADP+ + L-Proline  (cytosol)
   Genes: proC [ECED1_0409]

20. Proline dehydrogenase, EC 1.5.-.-, 1.5.99.8
   FAD + L-Proline => 1-Pyrroline-5-carboxylate + FADH2 + H+  (cytosol)
   Genes: putA [ECED1_1170]

21. Gamma-hydroxybutyrate dehydrogenase (NADH), EC 1.1.1.61
   H+ + NADH + Succinic semialdehyde <=> Gamma-hydroxybutyrate + NAD+  (cytosol)
   Genes: yihU [ECED1_4582]

22. Succinate-semialdehyde dehydrogenase (NAD), EC 1.2.1.16, 1.2.1.24
   H2O + NAD+ + Succinic semialdehyde => 2 H+ + NADH + Succinate  (cytosol)
   Genes: yneI [ECED1_1654]

23. Succinate-semialdehyde dehydrogenase (NADP), EC 1.2.1.79, 1.2.1.16
   H2O + NADP+ + Succinic semialdehyde => 2 H+ + NADPH + Succinate  (cytosol)
   Genes: gabD [ECED1_3114] or yneI [ECED1_1654]

24. Spermidine synthase, EC 2.5.1.16
   S-Adenosylmethioninamine + Putrescine => 5-Methylthioadenosine + H+ + Spermidine  (cytosol)
   Genes: speE [ECED1_0125]

25. Methylthioadenosine nucleosidase, EC 3.2.2.9, 3.2.2.16
   5-Methylthioadenosine + H2O => 5-Methylthio-D-ribose + Adenine  (cytosol)
   Genes: pfs [ECED1_0166]

26. Glutathionylspermidine synthetase, EC 6.3.1.8, 6.3.1.9
   ATP + Reduced glutathione + Spermidine => ADP + Glutathionylspermidine + H+ + Phosphate  (cytosol)
   Genes: gss [ECED1_3638]

27. Glutathionylspermidine amidase, EC 3.5.1.-, 3.5.1.78
   Glutathionylspermidine + H2O => Reduced glutathione + Spermidine  (cytosol)
   Genes: gss [ECED1_3638]

28. Spermidine acetyltransferase, EC 2.3.1.57
   Acetyl-CoA + Spermidine => N1-Acetylspermidine + CoA + H+  (cytosol)
   Genes: speG [ECED1_1752]

29. Spermidine acetyltransferase (N8), EC 2.6.1.29, 2.3.1.57
   Acetyl-CoA + Spermidine => CoA + H+ + N8-Acetylspermidine  (cytosol)
   Genes: speG [ECED1_1752]

30. Ornithine carbamoyltransferase, EC 2.1.3.3
   Carbamoyl phosphate + Ornithine <=> L-Citrulline + H+ + Phosphate  (cytosol)
   Genes: argI [ECED1_5107]

31. Argininosuccinate synthase, EC 6.3.4.5
   L-Aspartate + ATP + L-Citrulline => AMP + N(omega)-(L-Arginino)succinate + H+ + Diphosphate  (cytosol)
   Genes: argG [ECED1_3831]

32. Argininosuccinate lyase, EC 4.3.2.1
   N(omega)-(L-Arginino)succinate <=> L-Arginine + Fumarate  (cytosol)
   Genes: argH [ECED1_4665]

33. Arginine succinyltransferase, EC 2.3.1.109
   L-Arginine + Succinyl-CoA => CoA + H+ + N2-Succinyl-L-arginine  (cytosol)
   Genes: astA [ECED1_1949]

34. Succinylarginine dihydrolase, EC 3.5.3.23
   2 H2O + 2 H+ + N2-Succinyl-L-arginine => CO2 + 2 Ammonium + N2-Succinyl-L-ornithine  (cytosol)
   Genes: astB [ECED1_1947]

35. Arginine decarboxylase, EC 4.1.1.19
   L-Arginine + H+ => Agmatine + CO2  (cytosol)
   Genes: adiA [ECED1_4851]

36. Agmatinase, EC 3.5.3.11
   Agmatine + H2O => Putrescine + Urea  (cytosol)
   Genes: speB [ECED1_3399]

37. Adenosylmethionine decarboxylase, EC 4.1.1.50
   S-Adenosyl-L-methionine + H+ => S-Adenosylmethioninamine + CO2  (cytosol)
   Genes: speD [ECED1_0124]

38. Aminopropylcadaverine synthase, EC 2.5.1.16
   1,5-Diaminopentane + S-Adenosylmethioninamine => 5-Methylthioadenosine + H+ + N-3-aminopropyl-1,5-diaminopentane  (cytosol)
   Genes: speE [ECED1_0125]

39. Aminopeptidase (pro-gly)
   H2O + L-Prolinylglycine => Glycine + L-Proline  (cytosol)
   Genes: pepA [ECED1_5113] or pepD [ECED1_0271] or pepB [ECED1_2954] or pepN [ECED1_0962]

40. Arginine decarboxylase, EC 4.1.1.19
   L-Arginine + H+ => Agmatine + CO2  (periplasm)
   Genes: speA [ECED1_3401]

41. Carbamoyl-phosphate synthase (glutamine-hydrolysing), EC 6.3.5.5
   2 ATP + L-Glutamine + H2O + Bicarbonate => 2 ADP + Carbamoyl phosphate + L-Glutamate + 2 H+ + Phosphate  (cytosol)
   Genes: carA [ECED1_0030] and carB [ECED1_0031]

Subsystem: Arginine and Proline Metabolism